# HADHA, hydroxyacyl-CoA dehydrogenase/3-ketoacyl-CoA thiolase/enoyl-CoA hydratase (trifunctional protein), alpha subunit (Homo sapiens)

Lipid-related gene in the LIPID MAPS Proteome Database (LMP001501). Gene ID 3030. UniProt P40939.

Synonyms: ECHA; GBP; HADH; LCEH; LCHAD; MTPA; TP-ALPHA
Map Location: 2p23
Summary: This gene encodes the alpha subunit of the mitochondrial trifunctional protein, which catalyzes the last three steps of mitochondrial beta-oxidation of long chain fatty acids. The mitochondrial membrane-bound heterocomplex is composed of four alpha and four beta subunits, with the alpha subunit catalyzing the 3-hydroxyacyl-CoA dehydrogenase and enoyl-CoA hydratase activities. Mutations in this gene result in trifunctional protein deficiency or LCHAD deficiency. The genes of the alpha and beta subunits of the mitochondrial trifunctional protein are located adjacent to each other in the human genome in a head-to-head orientation. [provided by RefSeq, Jul 2008]
Similarity: Belongs to the enoyl-CoA hydratase/isomerase family.
KEGG pathways: Carbon metabolism
Reactome pathways: Acyl chain remodeling of CL
GO function: acetyl-CoA C-acyltransferase activity (IEA); enoyl-CoA hydratase activity (IEA); fatty-acyl-CoA binding (IEA); long-chain-3-hydroxyacyl-CoA dehydrogenase activity (IEA); long-chain-enoyl-CoA hydratase activity (IEA); NAD binding (IEA)
GO process: fatty acid beta-oxidation (IEA); response to drug (IEA); response to insulin (IEA)
GO component: mitochondrial fatty acid beta-oxidation multienzyme complex (IEA); mitochondrial inner membrane (IEA); mitochondrion (IDA)
Domains: 3-hydroxyacyl-CoA dehydrogenase, C-terminal; 3-hydroxyacyl-CoA dehydrogenase, NAD binding; 3-hydroxyacyl-CoA dehydrogenase, conserved site; 6-phosphogluconate dehydrogenase, C-terminal-like; ClpP/crotonase-like domain; Crotonase_core_superfam; Dehydrogenase, multihelical; Enoyl-CoA hydratase/isomerase, conserved site; Fatty acid oxidation complex, alpha subunit, mitochondrial; NAD(P)-binding domain